Pathway figure: ERK-MAPK signaling pathway was regulated by vancomycin in HK-2 cells
Paper: A SILAC-Based Approach Elicits the Proteomic Responses to Vancomycin-Associated Nephrotoxicity in Human Proximal Tubule Epithelial HK-2 Cells. Zhi-Ling Li, et al. Molecules. 2016 Feb;21(2):148. PMC6273696, F37
Text mining of the figure suggests these Homo sapiens genes: GRB2, CRK, SRC, PXN, DOCK1, MOS, ARAF, VRK2, BAD, EIF4E, MYC, ELK1, NFATC1, SRF

Caption: ERK-MAPK signaling pathway was regulated by vancomycin in HK-2 cells. HK-2 cells were treated with 50 μg/mL vancomycin for 24 h and the protein samples were subject to quantitative proteomic analysis. Red indicates an up-regulation; green indicates a down-regulation. The intensity of green and red colors indicates the degree of down- or up-regulation. Solid arrow indicates direct interaction and dashed arrow indicates indirect interaction.
